Automatic matches of the figure's words to Homo sapiens gene names (unchecked): MET, HGF, IL6, SOS1, THOP1, LINC00273, TOP1, TOP1MT, TOP3A, TOP3B, TOP2A, TOP2B, JAK1, EPHB2, MAPK1, MAPK3, SOAT1, STAT1, STAT2, STAT3, STAT4, STAT6, STAT5A, STAT5B, EPHB1, KCNH8, TP53, TP63, TP73, RPS6KA2, EFEMP1, RPS15

Caption: Cells were treated with METi or control and phosphorylation/activation mapping by Reverse Phase Protein Microarray (RPMA) was obtained on three cell lines that comprised the top quartile of the highest HGF expression (U1242, U87, A172) and on four cell lines that comprised the bottom quartile of HGF expression (ONS-76, DAOY, GFM-10 and T98G). Statistically significant differences between the effects of c-MET inhibitor treatment (calculated as the difference between triplicate independent experiments of the treatment – control/untreated) were found for 5 biochemically interconnected ERK pathway-linked signaling proteins that are found downstream of c-MET: JAK (Y1022/Y1023) p=0.04; ERK 1,2 (T202/Y204) p=0.01; p53 (S15) p=0.06; ELK (S383) p=0.03; and RSK3 (T356/S360) p=0.05. The figure reveals the biochemically interlinked signature of differential treatment response in the context of high vs. low HGF production along with the RPMA data results as a histogram for each of the proteins.
Paper: Hepatocyte growth factor sensitizes brain tumors to c-MET kinase inhibition. Ying Zhang, et al. Clin Cancer Res. ;19(6):1433-1444. PMC3602223, F4
Pathway figure: Hepatocyte growth factor sensitizes brain tumors to c-MET kinase inhibition
